HCST+KLRK1
Organism: Homo sapiens

Ligands in cell-cell communication lists:
ULBP1 (UL16-binding protein 1): listed by CellChatDB (via LIANA), CellPhoneDB (via LIANA), Cellinker (via LIANA), LIANA consensus
MICA (MHC class I polypeptide-related sequence A): listed by CellPhoneDB (via LIANA), LIANA consensus, OmniPath ligrecextra; PMID 10426994, 10426993, 10894171
MICB (MHC class I polypeptide-related sequence B): listed by CellPhoneDB (via LIANA), LIANA consensus, OmniPath ligrecextra; PMID 10426994, 10426993, 10894171
RAET1E (Retinoic acid early transcript 1E): listed by CellPhoneDB (via LIANA), LIANA consensus, OmniPath ligrecextra; PMID 15771571, 24223577, 10894171, 12732206
RAET1G (UL-16 binding protein 5): listed by CellPhoneDB (via LIANA), LIANA consensus, OmniPath ligrecextra
RAET1L (UL16-binding protein 6): listed by CellPhoneDB (via LIANA), LIANA consensus, OmniPath ligrecextra
ULBP2 (UL16-binding protein 2): listed by CellPhoneDB (via LIANA), LIANA consensus, OmniPath ligrecextra; PMID 10894171, 11239445, 10426994, 15771571, 24223577
ULBP3 (UL16-binding protein 3): listed by CellPhoneDB (via LIANA), LIANA consensus, OmniPath ligrecextra; PMID 10894171, 11239445, 10426994, 15771571, 24223577